Sulfur relay system (pae04122)

Organism: Pseudomonas aeruginosa PAO1
Source: PAMDB

Proteins:
Sulfur carrier protein moaD adenylyltransferase (moeB, PA4663); tRNA-specific 2-thiouridylase mnmA (mnmA, PA2626)

Metabolites:
Adenosine triphosphate; Guanosine triphosphate; L-Alanine; L-Cysteine; Molybdopterin; Pyrophosphate; S-Adenosylmethionine